Curated chemical-gene interactions, Comparative Toxicogenomics Database
Organism: Homo sapiens

The compound results in increased expression of protein:
- BAK1, BAX, BBC3, BCL2L11 (PMID 23820845)

The compound results in increased expression of mRNA:
- BAX, BBC3, BCL2L11, BID (PMID 23820845)

The compound results in decreased expression of mRNA:
- BCL2, BCL2L1 (PMID 23820845)

The compound results in increased expression of protein modified form:
- BID (PMID 23820845)

Interactions in context:
- [N-Methyl-3,4-methylenedioxyamphetamine co-treated with Methamphetamine co-treated with the compound co-treated with Dextroamphetamine] results in increased expression of BAK1 protein (PMID 23820845)
- [N-Methyl-3,4-methylenedioxyamphetamine co-treated with Methamphetamine co-treated with the compound co-treated with Dextroamphetamine] results in increased expression of BAX mRNA (PMID 23820845)
- [N-Methyl-3,4-methylenedioxyamphetamine co-treated with Methamphetamine co-treated with the compound co-treated with Dextroamphetamine] results in increased expression of BAX protein (PMID 23820845)
- [N-Methyl-3,4-methylenedioxyamphetamine co-treated with Methamphetamine co-treated with the compound co-treated with Dextroamphetamine] results in increased expression of BBC3 mRNA (PMID 23820845)
- [N-Methyl-3,4-methylenedioxyamphetamine co-treated with Methamphetamine co-treated with the compound co-treated with Dextroamphetamine] results in increased expression of BBC3 protein (PMID 23820845)
- [N-Methyl-3,4-methylenedioxyamphetamine co-treated with Methamphetamine co-treated with the compound co-treated with Dextroamphetamine] results in decreased expression of BCL2 mRNA (PMID 23820845)
- [N-Methyl-3,4-methylenedioxyamphetamine co-treated with Methamphetamine co-treated with the compound co-treated with Dextroamphetamine] results in decreased expression of BCL2L1 mRNA (PMID 23820845)
- [N-Methyl-3,4-methylenedioxyamphetamine co-treated with Methamphetamine co-treated with the compound co-treated with Dextroamphetamine] results in increased expression of BCL2L11 mRNA (PMID 23820845)
- [N-Methyl-3,4-methylenedioxyamphetamine co-treated with Methamphetamine co-treated with the compound co-treated with Dextroamphetamine] results in increased expression of BCL2L11 protein (PMID 23820845)
- [N-Methyl-3,4-methylenedioxyamphetamine co-treated with Methamphetamine co-treated with the compound co-treated with Dextroamphetamine] results in increased expression of BID mRNA (PMID 23820845)
- [N-Methyl-3,4-methylenedioxyamphetamine co-treated with Methamphetamine co-treated with the compound co-treated with Dextroamphetamine] results in increased expression of BID protein modified form (PMID 23820845)

Effects on cell and tissue processes:
- the compound results in increased activation of cysteine-type endopeptidase activity involved in apoptotic process, in Hep G2 Cells (PMID 23820845)
- [N-Methyl-3,4-methylenedioxyamphetamine co-treated with Methamphetamine co-treated with the compound co-treated with Dextroamphetamine] results in increased activation of cysteine-type endopeptidase activity involved in apoptotic process, in Hep G2 Cells (PMID 23820845)
- the compound affects ATP metabolic process, in Hep G2 Cells (PMID 23820845)
- [N-Methyl-3,4-methylenedioxyamphetamine co-treated with Methamphetamine co-treated with the compound co-treated with Dextroamphetamine] affects ATP metabolic process, in Hep G2 Cells (PMID 23820845)
- the compound results in increased cellular response to amphetamine, in Hep G2 Cells (PMID 23820845)
- [N-Methyl-3,4-methylenedioxyamphetamine co-treated with Methamphetamine co-treated with the compound co-treated with Dextroamphetamine] results in increased cellular response to amphetamine, in Hep G2 Cells (PMID 23820845)
- the compound affects positive regulation of apoptotic process, in Hep G2 Cells (PMID 23820845)
- [N-Methyl-3,4-methylenedioxyamphetamine co-treated with Methamphetamine co-treated with the compound co-treated with Dextroamphetamine] affects positive regulation of apoptotic process, in Hep G2 Cells (PMID 23820845)
- the compound affects positive regulation of necrotic cell death, in Hep G2 Cells (PMID 23820845)
- [N-Methyl-3,4-methylenedioxyamphetamine co-treated with Methamphetamine co-treated with the compound co-treated with Dextroamphetamine] affects positive regulation of necrotic cell death, in Hep G2 Cells (PMID 23820845)

Compound: 4-methylthioamphetamine (MeSH C078956)
